# VNN1
Organism: Homo sapiens
Identifier: O95497
Protein name: Pantetheinase

Regulation collected from pathway and interaction resources:
- NR5A1 (Steroidogenic factor 1) induces transcription of VNN1 [ExTRI, Pavlidis2021; PMID 15590666]
- SOX8 (Transcription factor SOX-8) induces transcription of VNN1 [Pavlidis2021; PMID 15590666]
- SOX9 (Transcription factor SOX-9) induces transcription of VNN1 [ExTRI, NTNU.Curated, Pavlidis2021; PMID 15590666]

Intercellular roles and location: cell surface, extracellular, intracellular, peripheral, plasma membrane, plasma membrane peripheral, receptor, transmembrane